Pathway figure: Inflammatory signaling pathways in hematopoietic cells and potential therapeutic targets for myeloid malignancies
Paper: Inflammatory Signaling Pathways in Preleukemic and Leukemic Stem Cells. Shayda Hemmati, et al. Front Oncol. 2017;7:265. PMC5693908, F1
Possible Homo sapiens genes, matched automatically to the figure's text: IL6, IFNG, IFNAR2, IFNGR2, TIRAP, TRADD, MYD88, STAT3, TRAF6, STAT2, IRF9, ATF2, TRAF2

Caption: Inflammatory signaling pathways in hematopoietic cells and potential therapeutic targets for myeloid malignancies. Interleukin (IL)-1β activates the IL-1 receptor (IL-1R), which causes dimerization and intracellular downstream signaling via MYD88 and IRAK. This activates multiple downstream pathways, including NF-κB and p38 MAPK. Two interleukin 6 (IL-6) molecules form a hexamer with two IL-6 receptors (IL-6R) and two GP-130 molecules, which signal via the JAK1–STAT3 pathway. The binding of IFN-α/β to IFNAR receptors activates TYK2 and JAK1, which phosphorylate STAT1 and STAT2. The association of IRF9 and phosphorylated STAT1 and STAT2 activates transcription by binding to IFN-stimulated response elements (ISREs). IFN-γ binding to IFNGR receptors promotes STAT1 phosphorylation by JAK. The STAT1 homodimer translocates to the nucleus and activates IFN-γ-activated site (GAS) sequences. IL-8 binds to its receptor, either CXCR1 or CXCR2, which can activate various downstream signaling pathways, including PI3K/AKT, JAK/STAT, and MAPK. There is extensive crosstalk between tumor necrosis factor alpha (TNF-α) and Toll-like receptor (TLR) signaling pathways. TNF-α binds to its receptor TNFR and activates IKK via RIP and TRAF2 recruitment by TRADD. IKK activation promotes IKB phosphorylation and release of NF-κB, which can then translocate to the nucleus. TNF-α binding also activates p38 and MEKK. The activation of MEKK causes JNK to stimulate AP-1, which binds to TPA DNA-response elements (TRE) and ATF2, which binds to cAMP-responsive elements (CRE). Activation of TLR by infectious molecules initiates the signaling pathway through MyD88, which recruits IRAK to bind TRAF6 and activate NF-κB and JNK pathways. Representative pathways agonists (green boxes) and antagonists (yellow boxes) that are either in preclinical or clinical investigation are shown.
